Subunit: MBTPS1
Organism: Homo sapiens

Complexes listed under this subunit:
1. MBTPS1, SPRING1 [PDB; PDB:9csd, PDB:8uw8]